# kievitone hydratase
EC 4.2.1.95
Class: Lyases > Carbon-oxygen lyases > Hydro-lyases
Systematic name: kievitone-hydrate hydro-lyase (kievitone-forming)
Also called: KHase; kievitone-hydrate hydro-lyase

Reaction:
  kievitone hydrate = kievitone + H2O

Reactions in KEGG:
  Kievitone hydrate <=> Kievitone + H2O (R03622)

Substrates:
  kievitone hydrate

Products:
  kievitone; H2O

Comment:
  The enzyme from Fusarium sp. hydrates the methylbutenyl sidechain of the isoflavonoid phytoalexins, thus reducing their toxicity.

Orthologs:
  kievitone hydratase (KHS, K20613)

History:
  EC 4.2.1.95 created 1992

References:
  Turbek CS et al. Induction and purification of kievitone hydratase from Fusarium solani f. sp. phaseoli. Phytochemistry 29:2841-6 (1990) PMID:1366757
